A biosynthetic gene cluster
Organism: Streptococcus ferus (NCBI taxon 1345)
Biosynthetic class: ribosomal, RiPP
Locus: LS483343.1, positions 539080-543757
Annotation: completeness unknown, quality questionable.

Genes, in cluster order
- NCTC12278_00563 (SQF39783.1): transcriptional regulator. predicted role: biosynthetic; domains TIGR01716
- moaA (NCTC12278_00564, SQF39785.1): radical SAM protein. predicted role: biosynthetic; domains PF04055, Fer4_12, TIGR04085, SPASM
- NCTC12278_00565 (SQF39787.1): Uncharacterised protein. predicted role: biosynthetic; domains Streptide_RRE, Stand_Alone_Lasso_RRE, PF05402
- NCTC12278_00566 (SQF39789.1): multi antimicrobial extrusion (MATE) family transporter. predicted role: transport
- NCTC12278_00567 (SQF39792.1): ATP-dependent RNA helicase

References: PMID 30398325

This cluster makes WGK (MIBiG BGC0001929).

Compounds
- WGK